Acetoacetate (cpd00142) in ModelSEED biochemistry

formula C4H5O3, charge -1, mass 101.0; SMILES CC(=O)CC(=O)[O-]; InChIKey WDJHALXBUFZDSR-UHFFFAOYSA-M

Synonyms: 3-Oxobutanoic acid; 3-ketobutyrate; 3-oxobutanate; 3-oxobutanoate; 3-oxobutanoic acid; 3-oxobutyric acid; Acetoacetate ion(1-); Acetoacetic acid

KEGG C00164; MetaCyc 3-KETOBUTYRATE; ChEBI 13705; BiGG acac

Formed in:
- H2O + Acetoacetyl-CoA => CoA + H+ + Acetoacetate (rxn00989, EC 3.1.2.11)
- Acetate + Acetoacetyl-CoA <=> Acetyl-CoA + Acetoacetate (rxn00990, EC 2.8.3.-, 2.8.3.8)
- HMG-CoA <=> Acetyl-CoA + Acetoacetate (rxn00991, EC 4.1.3.4)
- NAD + (R)-3-Hydroxybutanoate <=> NADH + H+ + Acetoacetate (rxn00992, EC 1.1.1.30)
- H2O + Fumarylacetoacetate => H+ + Fumarate + Acetoacetate (rxn00993, EC 3.7.1.2)
- 2-Oxoglutarate + (S)-3-Hydroxybutanoate <=> Acetoacetate + (R)-2-Hydroxyglutarate (rxn02306, EC 1.1.99.24)
- 2 H2O + ATP + CO2 + Acetone <=> 2 Phosphate + AMP + 3 H+ + Acetoacetate (rxn04000, EC 6.4.1.6)
- H+ [outside] + Acetoacetate [outside] <=> H+ [inside] + Acetoacetate [inside] (rxn05484)
- Acetoacetate [inside] <=> Acetoacetate [outside] (rxn08030)
- Acetyl-CoA + (S)-5-Amino-3-oxohexanoate <=> Acetoacetate + 3-Aminobutanoyl-CoA (rxn20665, EC 2.3.1.247)
- Fumarylacetoacetate => Fumarate + Acetoacetate (rxn30672)
- Acetyl-CoA + (S)-5-Amino-3-oxohexanoate <=> Acetoacetate + L-3-Aminobutyryl-CoA (rxn40325)
- Acetate => Acetyl-CoA + Acetoacetate (rxn44633)
- 3 H2O + 2 ATP + Acetone + H2CO3 => 4 Phosphate + 2 AMP + 4 H+ + Acetoacetate (rxn49204)
- Acetyl-CoA + 3-Dehydrocarnitine <=> Acetoacetate + N,N,N-trimethylglycyl-CoA (rxn52392)
- Pyruvate + 3-aminobutanoic acid <=> L-Alanine + Acetoacetate (rxn55654)
- Acetyl-CoA + 2-deoxy-3-dehydro-D-ribonate <=> Acetoacetate + D-glyceroyl-CoA (rxn57800)
- Acetyl-CoA + 3-Oxoadipate <=> Succinyl-CoA + Acetoacetate (rxn60386)
Consumed in:
- Succinyl-CoA + Acetoacetate <=> Succinate + Acetoacetyl-CoA (rxn00290, EC 2.8.3.5)
- ATP + CoA + Acetoacetate <=> PPi + AMP + Acetoacetyl-CoA (rxn00988, EC 6.2.1.16)
- Butyryl-CoA + Acetoacetate <=> Butyrate + Acetoacetyl-CoA (rxn00994, EC 2.8.3.9)
- H+ + Acetoacetate => CO2 + Acetone (rxn00995, EC 4.1.1.4)
- Acetoacetate => H2O + 3-Butynoate (rxn00996, EC 4.2.1.27)
- NADP + Acetoacetate + CoM <=> NADPH + CO2 + 2-Oxopropyl-CoM (rxn03979, EC 1.8.1.5)
- Acetoacetate + CPD-14357 <=> CO2 + 1-[4,5,7,10-tetrahydroxy-3-(3-oxobutanoyl)anthracen-2-yl]pentane-1,2,4-trione + Polyketide-ACP-Proteins (rxn23640)
- H+ + Acetoacetate + 2-Oxopropanal <=> CO2 + 3-hydroxyhexane-2,5-dione (rxn53717)
- Acetoacetate => Acetyl-CoA + Triacetate (rxn57666)